Reaction: 2 Feruloylagmatine <=> Hordatine B
KEGG reaction R12994

Equation:
2 Feruloylagmatine <=> Hordatine B

Compounds:
  Hordatine B (C08308, C29H40N8O5)
  Feruloylagmatine (C18325, C15H22N4O3)

Pathways:
  Biosynthesis of various plant secondary metabolites (map00999)
  Metabolic pathways (map01100)
  Biosynthesis of secondary metabolites (map01110)

Comment:
  radical coupling reaction
  incomplete reaction

References:
  Nomura T et al. Chromosome arm location of the genes for the biosynthesis of hordatines in barley. Genes Genet Syst 82:455-64 (2007) PMID:18270436
  Ube N et al. Evolutionary changes in defensive specialized metabolism in the genus Hordeum. Phytochemistry 141:1-10 (2017) PMID:28535420
